Category: transmembrane tmhmm
Organism: Homo sapiens
Source: Almen2009, locational category of intercellular communication
Parent category: transmembrane predicted

Members (1615):
- , AADAC, AADACL4, AASDH, ABHD12, ABHD13, ABHD6, ACBD4, ACBD5, ACE, ACE2, ACMSD, ACP2, ACP3, ACP4, ACSL1, ACSL3, ACSL4, ACSM1, ACVR1, ACVR1B, ACVR1C, ACVR2A, ACVR2B, ADAM10, ADAM11, ADAM12, ADAM15, ADAM17, ADAM18, ADAM2, ADAM21, ADAM23, ADAM28, ADAM29, ADAM30, ADAM32, ADAM8, ADAM9, ADAMTS4, ADIG, AGPAT1, AIFM1, AJAP1, ALDH3A2, ALKBH5, AMHR2, AMIGO1, AMIGO2, AMIGO3
- AMN, ANKLE2, ANKRD22, ANKRD46, ANPEP, ANTKMT, ANTXR1, ANTXR2, ANTXRL, APCDD1, APLP1, APLP2, APMAP, APOL1, APOO, APP, APRG1, AREG, AREL1, ARL10, ARLN, ARMC10, ARMCX1, ARMCX2, ARMCX3, ARMCX6, ARMH3, ARSF, ART3, ASAH2, ASB11, ASB5, ASPH, ASTN1, ATOH8, ATP1B1, ATP1B2, ATP1B3, ATP1B4, ATP4B, ATP5MK, ATP6AP1, ATP6AP1L, ATP6AP2, ATPSCKMT, ATRAID, ATRN, ATRNL1, AWAT1, AXL
- B3GALNT1, B3GALT2, B3GAT2, B3GNT2, B3GNT5, B4GALNT2, B4GALT1, B4GALT7, BACE2, BAMBI, BAX, BCAM, BCE1, BCL2, BCL2L1, BCL2L13, BCL2L2, BET1, BET1L, BIK, BLTP1, BMPR1A, BMPR2, BNIP1, BNIP3, BOC, BPNT2, BRICD5, BST2, BTC, BTLA, BTN1A1, BTN2A1, BTN2A2, BTN2A3P, BTN3A1, BTN3A2, BTN3A3, BTNL2, BTNL3, C11orf24, C11orf87, C14orf132, C16orf54, C17orf78, C18orf15, C19orf18, C1GALT1C1, C1QTNF6, C1orf159
- C1orf162, C1orf185, C1orf210, C1orf43, C20orf173, C3orf18, C6orf50, C6orf89, C9orf57, CA12, CA14, CA4, CA9, CABP7, CACHD1, CADM1, CADM2, CADM3, CADM4, CALY, CARD19, CATSPERE, CATSPERG, CAV2, CBARP, CCDC136, CCDC167, CCDC51, CCDC90B, CCDC9B, CD101, CD164, CD164L2, CD180, CD19, CD1A, CD1B, CD1C, CD1D, CD1E, CD2, CD200R1L, CD207, CD22, CD226, CD244, CD248, CD27, CD300A, CD300C
- CD300LD, CD300LF, CD300LG, CD320, CD33, CD34, CD38, CD3E, CD3G, CD4, CD40, CD40LG, CD44, CD46, CD48, CD5, CD52, CD58, CD6, CD68, CD69, CD7, CD70, CD72, CD74, CD79A, CD80, CD83, CD84, CD8B2, CD93, CD96, CD99L2, CDC14B, CDC14C, CDCP1, CDH10, CDH11, CDH12, CDH15, CDH16, CDH17, CDH18, CDH19, CDH2, CDH20, CDH22, CDH24, CDH3, CDH4
- CDH5, CDH6, CDH7, CDH8, CDH9, CDHR1, CDHR2, CDHR3, CDHR4, CDHR5, CDKAL1, CDON, CDRT15L2, CEACAM18, CEACAM19, CEACAM21, CEACAM3, CEACAM4, CEMIP2, CEND1, CEP120, CFAP47, CFAP61, CFAP65, CGRRF1, CHIC1, CHIC2, CHL1, CHODL, CHST11, CHST12, CHST15, CHST2, CHST3, CHST9, CISD1, CKAP4, CLCA2, CLEC10A, CLEC12A, CLEC12B, CLEC14A, CLEC17A, CLEC1A, CLEC1B, CLEC2D, CLEC2L, CLEC4A, CLEC4C, CLEC4D
- CLEC4E, CLEC4F, CLEC4G, CLEC4M, CLEC5A, CLEC6A, CLEC7A, CLEC9A, CLGN, CLIP4, CLMN, CLMP, CLSTN1, CLSTN2, CLTRN, CNOT1, CNST, CNTNAP1, CNTNAP2, CNTNAP3, CNTNAP3B, CNTNAP5, COA1, COA3, COL17A1, COL25A1, COLCA1, COLEC12, COMTD1, COPS6, CORIN, COX11, COX14, COX4I1, COX4I2, COX6A1, COX6C, COX7A2L, COX8A, COX8C, CPD, CRB1, CRB2, CRB3, CRIM1, CRIPTO, CRIPTO3, CRLF2, CRTAM, CSF1
- CSF1R, CSF2RB, CSF3R, CSGALNACT2, CSMD1, CSPG4, CSPG5, CTAGE1, CTAGE6, CTLA4, CTXN1, CTXN2, CTXN3, CUTA, CUX1, CUZD1, CX3CL1, CXADR, CXorf66, CYB5A, CYBC1, CYP1A2, CYP2S1, CYP3A4, CYP4B1, CYP4F22, CYP4F8, CYP4V2, CYP4X1, CYP4Z2P, CYP7A1, CYP8B1, DAG1, DBH, DCAKD, DCBLD1, DCC, DCHS1, DCHS2, DDOST, DDR1, DDR2, DENND5B, DEXI, DGAT2, DGAT2L6, DGCR2, DGKE, DHCR24, DHODH
- DHRS3, DHRS7B, DIO1, DIPK1A, DLK1, DLK2, DLL1, DLL3, DLL4, DMRT2, DNAJC1, DNAJC10, DNAJC15, DNAJC30, DNAJC5, DNER, DPP6, DSC1, DSC2, DSC3, DSCAM, DSG2, DSG4, DUSP13B, DYNAP, DYSF, ECE1, ECE2, ECEL1, EDA, EDA2R, EEF1AKMT4, EEF1AKMT4-ECE2, EFCAB14, EFNB1, EFNB2, EFNB3, EGF, ELAPOR1, ELAPOR2, ELFN2, EMB, EMC10, EMC7, EMCN, EMD, EML2, ENG, ENHO, ENPEP
- ENPP1, ENPP2, ENPP3, ENPP4, ENPP5, ENTPD2, ENTPD6, ENTPD8, ENTREP1, EPCAM, EPGN, EPHA1, EPHA3, EPHA4, EPHA7, EPHA8, EPHB1, EPHB2, EPHB3, EPHB4, EPHX3, EPHX4, EPOR, EQTN, ERBB3, EREG, ERMAP, ERMARD, ERVFC1, ERVMER34-1, ERVPABLB-1, ERVS71-1, ESAM, ESYT2, ESYT3, ETNK1, EVA1A, EVA1B, EVA1C, EVC, EVC2, EVI2A, EXT1, EXTL3, F11R, F3, FAAH, FAM151A, FAM162B, FAM163A
- FAM163B, FAM171B, FAM174A, FAM174B, FAM180B, FAM200A, FAM210A, FAM234A, FAM234B, FAM241A, FAM24A, FAM24B, FAM3D, FAR1, FASLG, FAT2, FAT4, FATE1, FBXW7, FCER2, FCGR1A, FCGR2A, FCGR2C, FCGRT, FCMR, FCRL1, FCRL2, FCRL3, FCRL4, FCRL6, FCRLA, FER1L5, FER1L6, FGF6, FGFR1, FIBCD1, FIMP, FIS1, FKBP11, FLRT2, FLRT3, FLT3LG, FLT4, FMO2, FMO3, FMO4, FMO5, FNDC3A, FNDC3B, FNDC4
- FNDC5, FNDC9, FOLH1, FOLR1, FREM2, FRMD3, FRMD5, FRRS1L, FURIN, FUT2, FUT4, FUT5, FUT7, FUT8, FUT9, FXYD3, FXYD4, FXYD6, FXYD6P3, FXYD7, G0S2, GAA, GAFA1, GAL3ST4, GALNT1, GALNT11, GALNT14, GALNT16, GALNT18, GALNT3, GALNT7, GALNT9, GALNTL5, GAPT, GASK1B, GCNT2, GCNT3, GFRAL, GGT7, GHR, GIMAP5, GINM1, GLG1, GLIPR1, GLIPR1L2, GLMP, GLT8D2, GOLGA5, GOLGB1, GOLIM4
- GOSR1, GOSR2, GP1BB, GP5, GP9, GPA33, GPATCH2L, GPX8, GRAMD1A, GRAMD1C, GRAMD2A, GRAMD2B, GRHL1, GTSCR1, GUCY2D, GULP1, GYPA, GYPC, GYPE, HAVCR1, HAVCR2, HBEGF, HCN3, HEG1, HEPACAM, HEPACAM2, HEPHL1, HERPUD2, HFE, HILPDA, HJV, HKDC1, HLA-A, HLA-B, HLA-C, HLA-DMA, HLA-DMB, HLA-DOA, HLA-DOB, HLA-DPA1, HLA-DPB1, HLA-DQA2, HLA-DRA, HLA-DRB1, HLA-DRB5, HLA-G, HMOX1, HPR, HRCT1, HRK
- HS3ST2, HS3ST3B1, HS6ST3, HSD11B1, HSD17B2, HSD3B2, HTATIP2, HTRA2, ICAM1, ICAM2, ICAM3, ICAM4, ICAM5, ICOS, IER3IP1, IFNAR1, IFNAR2, IFNGR1, IFNK, IFNLR1, IGDCC3, IGDCC4, IGF1R, IGF2R, IGFLR1, IGHV3-11, IGSF11, IGSF8, IGSF9, IGSF9B, IL10RA, IL11RA, IL12RB2, IL13RA1, IL13RA2, IL15RA, IL17RA, IL17RB, IL17RC, IL18R1, IL18RAP, IL1R1, IL1R2, IL1RAP, IL1RAPL1, IL1RAPL2, IL1RL1, IL20RA, IL22RA1, IL27RA
- IL2RA, IL2RG, IL31RA, IL3RA, IL4R, IL5RA, IL6R, IL6ST, IL7R, ILDR2, INAFM1, INPP4A, INSRR, IQCF1, IRAG2, ITFG1, ITGA1, ITGA10, ITGA11, ITGA2, ITGA2B, ITGA3, ITGA5, ITGA6, ITGA8, ITGA9, ITGAL, ITGAV, ITGB1, ITGB2, ITGB3, ITGB6, ITGB7, ITGB8, ITM2A, ITM2B, ITM2C, IYD, IZUMO1, JAG1, JAML, JPH1, JPH2, JPH3, JTB, KCNE1, KCNE2, KCNE3, KCNE5, KCT2
- KEL, KIAA0319, KIAA0319L, KIAA2013, KIR2DL1, KIR2DL5B, KIR2DS1, KIR2DS3, KIR2DS4, KIR2DS5, KIR3DL3, KIRREL1, KIRREL2, KIRREL3, KL, KLB, KLHL31, KLHL5, KLRB1, KLRC1, KLRC3, KLRD1, KLRF1, KLRG1, KLRG2, KNL1, KREMEN1, KREMEN2, KRT10-AS1, KTN1, L1CAM, LACTB, LACTBL1, LAG3, LAIR1, LAMP3, LAMP5, LARGE1, LAX1, LAYN, LCT, LCTL, LDLR, LDLRAD1, LDLRAD3, LEMD1, LETM1, LETM2, LETMD1, LIFR
- LILRB5, LINC00052, LINC00301, LINC00312, LINC00596, LINC00862, LINGO1, LINGO2, LINGO4, LMAN1, LMAN2, LMAN2L, LMLN, LPCAT1, LPCAT2, LPCAT4, LRAT, LRCH3, LRCH4, LRFN1, LRFN2, LRFN3, LRFN4, LRIG2, LRIG3, LRIT1, LRIT3, LRP1, LRP10, LRP11, LRP2, LRP3, LRP5, LRP6, LRP8, LRRC15, LRRC19, LRRC24, LRRC25, LRRC3, LRRC32, LRRC37A2, LRRC37A3, LRRC3B, LRRC3C, LRRC4B, LRRC4C, LRRC52, LRRC53, LRRC59
- LRRN1, LRRN2, LRRN3, LRRN4, LRRN4CL, LRRTM1, LRRTM2, LRRTM4, LRTM1, LRTM2, LSAMP, LSMEM1, LSMEM2, LSR, LTB, LTBR, LTK, LY6D, LY6G5C, LY6G6C, LY75, LYNX1, LYPD1, LYPD6B, LYSMD3, LYSMD4, LYVE1, M6PR, MAG, MAGEH1, MAN1A2, MAN1B1, MAN1C1, MAN2A1, MAN2A2, MANBAL, MANSC1, MARCO, MAVS, MBTPS1, MCAM, MCEMP1, MCL1, MCUR1, MDM1, MEGF10, MEGF11, MEGF8, MEGF9, MEP1B
- MERTK, MEST, MET, MFAP3, MFAP3L, MFF, MFN2, MFRP, MGAM, MGAM2, MGAT1, MGAT5, MGST1, MIA2, MIEF2, MILR1, MINAR1, MINAR2, MIR17HG, MLANA, MLEC, MME, MMEL1, MMGT1, MMP14, MMP15, MMP16, MMP23B, MMP24, MOGAT2, MOGAT3, MOGS, MOSPD2, MPEG1, MPIG6B, MPL, MPZL1, MPZL2, MR1, MRAP2, MRC1, MRC2, MST1R, MTARC1, MTARC2, MTCL3, MTDH, MTHFD2L, MTNAP1, MTUS1
- MTX1, MUC1, MUC15, MUC16, MUC4, MUL1, MXRA8, MYOF, MYORG, N4BP2L2, NAALAD2, NAALADL2, NAGPA, NALF2, NAT14, NAT2, NAT8, NAT8B, NCAM1, NCAM2, NCMAP, NCR1, NCR2, NCR3LG1, NCSTN, NDST1, NDST2, NDST3, NDST4, NDUFA1, NDUFA4, NDUFA4L2, NDUFB1, NDUFB11, NDUFB3, NDUFB4, NDUFB5, NDUFB6, NDUFB8, NDUFC2, NECTIN1, NECTIN2, NECTIN3, NECTIN4, NEO1, NETO1, NETO2, NEU1, NF2, NFASC
- NFXL1, NGFR, NGLY1, NLGN2, NLGN3, NLGN4X, NMES1, NNAT, NPHS1, NPHS2, NPR2, NPR3, NPTN, NRAC, NRCAM, NRG1, NRG2, NRG4, NRP2, NRROS, NRXN1, NRXN2, NRXN3, NSDHL, NSG2, NT5E, NTRK1, NTRK3, NUP210, NUP210L, NXF5, NXPE1, NXPE2, ODAD1, ODR4, OGFOD3, OLR1, OMA1, OPALIN, ORMDL2, OSMR, OSTM1, OTOF, OTULINL, P2RX2, P2RX5, P2RX7, P4HTM, PACC1, PAG1
- PAM, PARM1, PARP16, PCDH11Y, PCDH18, PCDH19, PCDH7, PCDH8, PCDH9, PCDHAC2, PCDHB1, PCDHB10, PCDHB11, PCDHB12, PCDHB13, PCDHB14, PCDHB15, PCDHB16, PCDHB18P, PCDHB2, PCDHB3, PCDHB4, PCDHB5, PCDHB6, PCDHB7, PCDHB8, PCDHB9, PCDHGC5, PCSK7, PDCD1, PDGFRB, PDPN, PDZK1IP1, PEAR1, PECAM1, PERM1, PEX10, PEX11A, PEX11B, PEX11G, PEX2, PGRMC1, PHC3, PHEX, PIANP, PIGA, PIGK, PIGR, PIGT, PIGX
- PIGY, PIK3IP1, PILRA, PILRB, PKHD1, PLA2R1, PLB1, PLD3, PLD5, PLD6, PLGRKT, PLN, PLVAP, PLXDC1, PLXDC2, PLXNA1, PLXNA4, PLXND1, PMEL, PMEPA1, PNISR, PNKD, PNPLA7, PODXL2, POMK, PPP1R3A, PPP1R3F, PRIMA1, PRLR, PRND, PRR7, PRRG1, PRRG2, PRRG3, PRRG4, PRSS45P, PRSS58, PRTG, PRXL2A, PTK7, PTPN1, PTPN2, PTPRCAP, PTPRF, PTPRG, PTPRH, PTPRN, PTPRQ, PTPRS, PTPRU
- PTTG1IP, PVR, PVRIG, QSOX1, QSOX2, RADX, RAET1E, RAMP1, RAMP3, RBM41, REEP2, REEP4, RELL1, RELL2, RELT, RETREG2, RGS9BP, RGSL1, RHEX, RHOT1, RHOT2, RIC3, RMDN2, RMDN3, RNF122, RNF128, RNF13, RNF133, RNF144A, RNF144B, RNF148, RNF149, RNF150, RNF152, RNF167, RNF180, RNF183, RNF217, RNF222, RNF24, RNF32-DT, RNF43, ROBO3, ROMO1, ROR1, ROR2, ROS1, RPP38-DT, RPRM, RPRML
- RRM2B, RTP1, RTP2, RTP3, RUSF1, S100A10, SAYSD1, SCARA5, SCARB1, SCARB2, SCART1, SCCPDH, SCIMP, SCN1B, SCN2B, SCN3B, SCN4B, SCNN1A, SCNN1B, SDC1, SDC2, SDC3, SDC4, SDCBP, SDR42E2, SEC11C, SEC22B, SEC61B, SECTM1, SEL1L, SEL1L3, SELE, SELENOK, SELP, SELPLG, SEMA3D, SEMA4A, SEMA4C, SEMA4D, SEMA4F, SEMA4G, SEMA5A, SEMA6A, SEMA6B, SEMA6D, SERF1A, SERPINA9, SERPINB13, SERTM1, SEZ6
- SEZ6L, SFTPC, SGCA, SGCB, SGCD, SGCG, SGCZ, SHISA2, SHISA3, SHISA4, SHISA5, SHISA8, SHISAL1, SHISAL2A, SHISAL2B, SI, SIGIRR, SIGLEC1, SIGLEC10, SIGLEC12, SIGLEC14, SIGLEC15, SIGLEC5, SIGLEC7, SIGLEC8, SIGLEC9, SIGLECL1, SIGMAR1, SIRPB1, SIRPB2, SIRPG, SIT1, SKIL, SLAMF1, SLAMF6, SLAMF7, SLAMF8, SLAMF9, SLC25A2, SLC25A22, SLC25A33, SLC25A44, SLC3A1, SLC3A2, SLC51B, SLFN12L, SLITRK1, SLITRK2, SLITRK3, SLITRK4
- SLITRK5, SLITRK6, SLMAP, SLN, SLURP2, SMAGP, SMCO2, SMCO3, SMCO4, SMDT1, SMIM10, SMIM11, SMIM14, SMIM15, SMIM20, SMIM24, SMIM3, SMIM34, SMIM8, SMIM9, SMPD1, SMPD4, SNHG28, SNN, SNORC, SORCS1, SORCS2, SORCS3, SORL1, SORT1, SPACA1, SPAG4, SPAST, SPATA31A1, SPATA31A3, SPATA31A5, SPATA31A6, SPATA31A7, SPATA31D1, SPATA31D4, SPATA31F3, SPATA31J1, SPATA9, SPCS3, SPEM1, SPEM2, SPINT1, SPN, SPTSSB, SRPRB
- SSMEM1, SSR1, ST14, ST3GAL2, ST3GAL3, ST3GAL4, ST3GAL5, ST6GALNAC4, ST8SIA1, ST8SIA3, ST8SIA5, STAB1, STAB2, STIM1, STOM, STOML1, STOML3, STX10, STX16, STX18, STX1A, STX1B, STX2, STX3, STX4, STX5, STX6, STX7, STX8, STYK1, SURF1, SUSD1, SUSD2, SUSD3, SUSD4, SUSD5, SYNE3, SYNJ2BP, SYT1, SYT10, SYT11, SYT15, SYT2, SYT3, SYT4, SYT5, SYT6, SYT8, SYT9, TACSTD2
- TAFAZZIN, TAPBP, TAPBPL, TCTA, TENM2, TENM4, TEX28, TEX35, TFR2, TFRC, TGFA, TGFBR1, TGFBR2, TGFBR3, TGOLN2, THBD, THSD1, THSD4, THSD7A, TIE1, TIGIT, TIMD4, TIMM17A, TIMM17B, TIMM21, TIMM50, TLR1, TLR10, TLR2, TLR3, TLR4, TLR7, TMCO2, TMCO5A, TMED1, TMED10, TMED2, TMED4, TMED5, TMED6, TMED7, TMEM105, TMEM106A, TMEM106B, TMEM107, TMEM108, TMEM119, TMEM123, TMEM130, TMEM132A
- TMEM132B, TMEM132D, TMEM132E, TMEM139, TMEM154, TMEM167A, TMEM183A, TMEM183BP, TMEM190, TMEM196, TMEM207, TMEM210, TMEM25, TMEM273, TMEM52, TMEM52B, TMEM53, TMEM59L, TMEM81, TMEM89, TMEM92, TMEM95, TMEM98, TMEM9B, TMIE, TMIGD2, TMPO, TMPRSS11A, TMPRSS11B, TMPRSS11D, TMPRSS11E, TMPRSS12, TMPRSS15, TMPRSS2, TMPRSS4, TMPRSS5, TMPRSS6, TMT1A, TMX3, TMX4, TNF, TNFRSF10A, TNFRSF10B, TNFRSF10D, TNFRSF11A, TNFRSF13B, TNFRSF13C, TNFRSF14, TNFRSF17, TNFRSF19
- TNFRSF1B, TNFRSF21, TNFRSF25, TNFRSF4, TNFRSF8, TNFRSF9, TNFSF10, TNFSF11, TNFSF13, TNFSF13B, TNFSF14, TNFSF15, TNFSF4, TNFSF8, TNFSF9, TNMD, TOMM20, TOMM20L, TOMM22, TOMM7, TOR1AIP2, TP53I13, TPBG, TPO, TRAF3IP3, TRAT1, TREM1, TREML1, TREX1, TRHDE, TRIL, TRIM13, TRIM59, TRIQK, TSBP1, TTMP, TTTY13, TXNDC15, TXNDC16, TYR, TYRO3, TYROBP, TYRP1, TYW1B, UBE2J1, UGGT1, UGT1A3, UGT2A1, UGT2A2, UGT2A3
- UGT2B10, UGT2B11, UGT2B15, UGT2B28, UGT2B4, UGT2B7, UGT3A1, UGT3A2, UGT8, ULBP1, ULBP2, UMODL1, UNC5A, UNC5B, UNC5C, UNC5CL, UPK2, UPK3A, UPK3BL1, UQCR11, USE1, USP30, UST, VAMP1, VAMP4, VAMP5, VAMP7, VAMP8, VAPA, VAPB, VASN, VCAM1, VCL, VEZT, VLDLR, VNN2, VOPP1, VRK2, VSIG10, VSIG2, VSIG4, VSIG8, VSTM1, VSTM4, VTI1A, VTI1B, WBP1L, WDR26, WDR33, WDR83OS
- WFDC11, WFDC9, XG, XXYLT1, ZAN, ZFPL1, ZMYM6, ZNF672, ZNRF3, ZNRF4, ZP1, ZP2, ZP3, ZP4, ZPLD1